Relations of Homo sapiens LINC01927 in Comparative Toxicogenomics Database, through Pathway Commons

LINC01927 is affected by benzo[e]pyrene [PMID 30157460]; methapyrilene [PMID 30157460].